MNXR163552: CoB,CoM,ferredoxin:H2 oxidoreductase

Reaction: 2 H2 + coenzyme M-coenzyme B heterodisulfide + 2 an oxidized ferredoxin [iron-sulfur] cluster = 2 a reduced ferredoxin [iron-sulfur] cluster + 2 H(+) + coenzyme M + coenzyme B
Mass and charge balanced.
Compounds:
- H2 (MNXM1108018; chebi:18276), H2, charge 0, SMILES [H][H]
- coenzyme M-coenzyme B heterodisulfide (MNXM1145; chebi:58411), C13H22NO10PS3, charge -4, SMILES C[C@@H](OP(=O)([O-])[O-])[C@H](NC(=O)CCCCCCSSCCS(=O)(=O)[O-])C(=O)[O-]
- an oxidized ferredoxin [iron-sulfur] cluster (MNXM178; metacycM:Oxidized-ferredoxins), Fe2S2*8, charge 2, SMILES [*][*][Fe+3]1([*][*])[S-2][Fe+3]([*][*])([*][*])[S-2]1
- a reduced ferredoxin [iron-sulfur] cluster (MNXM169; metacycM:Reduced-ferredoxins), Fe2S2*8, charge 1, SMILES [*][*][Fe+2]1([*][*])[S-2][Fe+3]([*][*])([*][*])[S-2]1
- H(+) (MNXM1; mnx:PROTON), H, charge 1, SMILES [H+]
- coenzyme M (MNXM399; chebi:58319), C2H5O3S2, charge -1, SMILES O=S(=O)([O-])CCS
- coenzyme B (MNXM921; chebi:58596), C11H19NO7PS, charge -3, SMILES C[C@@H](OP(=O)([O-])[O-])[C@H](NC(=O)CCCCCCS)C(=O)[O-]
EC numbers: 1.8.98.5 (H2:CoB-CoM heterodisulfide,ferredoxin reductase)

The same reaction in each source database:
- KEGG R11943 (CoB,CoM,ferredoxin:H2 oxidoreductase): Coenzyme B + Coenzyme M + 2 Reduced ferredoxin + 2 H+ <=> Coenzyme M 7-mercaptoheptanoylthreonine-phosphate heterodisulfide + 2 Oxidized ferredoxin + 2 Hydrogen
- MetaCyc RXN-18521: coenzyme B + coenzyme M + 2 a reduced ferredoxin [iron-sulfur] cluster + 2 H+ <= CoB-CoM heterodisulfide + 2 H2 + 2 an oxidized ferredoxin [iron-sulfur] cluster
